Relations of Homo sapiens MED11 in Comparative Toxicogenomics Database, through Pathway Commons

MED11 is affected by (-)-epigallocatechin 3-gallate [PMID 22079256]; 17beta-estradiol [PMID 23019147]; Lactic Acid [PMID 30851411]; Resveratrol [PMID 23557933]; amiodarone [PMID 19774075]; aristolochic acid A [PMID 33212167]; bleomycin A5 [PMID 21040473]; cyclosporin A [PMID 20106945]; diuron [PMID 35967413]; doxorubicin [PMID 29803840]; ethyl methanesulfonate [PMID 23649840]; methyl methanesulfonate [PMID 23649840]; nickel atom [PMID 23195993]; potassium chromate [PMID 22079256]; sodium arsenite [PMID 25879800]; urethane [PMID 28818685]; valproic acid [PMID 25979313].